Pathway figure: Moving beyond the Tip of the Iceberg: DJ-1 Implications in Cancer Metabolism
Paper: Moving beyond the Tip of the Iceberg: DJ-1 Implications in Cancer Metabolism. Erika Olivo, et al. Cells. 2022 May;11(9):1432. PMC9103122, F2

Caption: Role of DJ-1 during dicarbonyl stress. In senescent cells, the hyper-glycolitic phenotype induces dicarbonyl stress. Left side: In cells treated with Akt inhibitor, DJ-1 does not undergo phosphorylation. Unphosphorylated DJ-1 loses its glyoxalase activity and is unable to counteract the formation of MGO adducts, accounting for chromatin destructuration. Right side: In proliferating cell, under the activation of the Akt pathway, DJ-1 undergoes phosphorylation and translocates into the nucleus where it acts as glyoxalase. This activity preserves the histones code and the malignant proliferative potential.
